# Lysine--tRNA ligase (gene KARS, UniProt Q15046, HMDBP00613, locus 16q23.1); also called LysRS, Lysine--tRNA ligase, Lysyl-tRNA synthetase

Organism: Homo sapiens
Type: enzyme
EC: 2.7.7.-, 6.1.1.6
Location: Isoform Mitochondrial:Mitochondrion
General function: Involved in nucleotide binding
Specific function: Catalyzes the specific attachment of an amino acid to its cognate tRNA in a 2 step reaction: the amino acid (AA) is first activated by ATP to form AA-AMP and then transferred to the acceptor end of the tRNA. When secreted, acts as a signaling molecule that induces immune response through the activation of monocyte/macrophages. Catalyzes the synthesis of diadenosine oligophosphate (Ap4A), a signaling molecule involved in the activation of MITF transcriptional activity. Interacts with HIV-1 virus GAG protein, facilitating the selective packaging of tRNA(3)(Lys), the primer for reverse transcription initiation.
Domains: tRNA-synt_2 (PF00152), tRNA_anti (PF01336)

## Reactions
reaction R03658 (experimental data)

## Associated metabolites
L-Lysine; Adenosine monophosphate; Pyrophosphate; Adenosine triphosphate; Phosphate

## Pathways
Aminoacyl-tRNA biosynthesis (map00970)

## Gene Ontology
Biological process: virus-host interaction; tRNA processing; diadenosine tetraphosphate biosynthetic process; lysyl-tRNA aminoacylation
Cellular component: plasma membrane; nucleus; extracellular region; microtubule cytoskeleton; aminoacyl-tRNA synthetase multienzyme complex; mitochondrial matrix; cytosol
Component: cytoplasm; cell part; intracellular part
Function: lysine-trna ligase activity; binding; ligase activity; nucleic acid binding; atp binding; ligase activity, forming carbon-oxygen bonds; ligase activity, forming aminoacyl-trna and related compounds; aminoacyl-trna ligase activity; adenyl ribonucleotide binding; adenyl nucleotide binding; purine nucleoside binding; nucleoside binding; nucleotide binding; catalytic activity
Molecular function: metal ion binding; amino acid binding; tRNA binding; ATP binding; lysine-tRNA ligase activity
Process: metabolic process; trna metabolic process; translation; cellular macromolecule biosynthetic process; macromolecule biosynthetic process; trna aminoacylation for protein translation; trna aminoacylation; lysyl-trna aminoacylation; ncrna metabolic process; rna metabolic process; cellular macromolecule metabolic process; macromolecule metabolic process; biosynthetic process

## References
PMID 15489334, PMID 19608861, PMID 19690332, PMID 19413330, PMID 15616553, PMID 7584044, PMID 18029264, PMID 9278442, PMID 10952987, PMID 5338216, PMID 9878398, PMID 14659874, PMID 14975237, PMID 12756246, PMID 15220430, PMID 15851690, PMID 18272479